Text mining of the figure suggests these Homo sapiens genes: SLC7A11, GPX4, PYCR2, AURKA, TAGLN, SMARCA4, NEDD4L, TF, ABCB7, ADAM23, USP14, STC2, PRMT5, PVT1, MIR527, TMEM44-AS1

Caption: Ferroptosis-related genes pathways and corresponding targeted drugs in ECThe SLC7A11/GPX4 pathway has complex network pathways, including its upstream regulators, downstream effector molecules, and potential target drugs. The most studied FRGs NRF2 and P53. FRGs, Ferroptosis-related genes; NRF2, Nuclear factor erythroid 2-related factor 2; P53, Tumor Protein p53; ncRNA, non-coding RNA; SAA, Serum Amyloid A; 5-ALA, 5-Aminolevulinic Acid
Paper: Ferroptosis: A critical link to treatment resistance in esophageal carcinoma. Ming-Xin Tang, et al. iScience. 2025 Jul 18;28(7). PMC12272825, F2
Pathway figure: Ferroptosis-related genes pathways and corresponding targeted drugs in ECThe SLC7A11/GPX4 pathway has complex network pathways, including its upstream regulators, downstream effector molecules, and potential target drugs
